Caption: Of the nearly 200 clinical trials underway evaluating immunotherapy in head and neck cancer, the vast majority include combinations of therapy. Larger colored circles represent major treatment modalities in head and neck cancer. Smaller black circles at the nexus of multiple treatment modalities represent a unique combination treatment strategy under clinical trial evaluation. Numbers within the small black circles correspond to the numbers listed in the leftmost column of , where NCT numbers of active clinical trials (as of November 1, 2018) are listed. For example, number 45 in the upper left-most small black circle indicates the combination of CTLA-4 blockade with radiation and targeted chemotherapy and row 45 of lists the corresponding clinical trials. ACT, Adoptive cell transfer; Alt CP, alternative checkpoint molecule; Chemo, chemotherapy; Co-stim, co-stimulatory pathway agonist; CTLA-4, cytotoxic T lymphocyte antigen 4; MDSC, myeloid-derived suppressor cell; Novel, novel immunologic treatment strategy; PD-1, programmed death 1; Targeted, target molecular therapy such as an epidermal growth factor receptor inhibitor; TAM, tumor-associated macrophage; Treg, regulatory T cell.
Paper: Immune Evasion by Head and Neck Cancer: Foundations for Combination Therapy. Joshua D. Horton, et al. Trends Cancer. ;5(4):208-232. PMC7304339, F4
Pathway figure: Combination Immunotherapy Clinical Trials in Head and Neck Cancer
